MNXR191720: 4-hydroxy-7-methoxy-3-oxo-3,4-dihydro-2H-1,4-benzoxazin-2-yl glucoside beta-D-glucosidase

Reaction: DIMBOA (MNXM1108154) + D-glucose (MNXM1364061) + H(+) (MNXM1) = DIMBOA beta-D-glucoside (MNXM7309) + H2O (WATER)
Mass and charge balanced.
Compounds:
- DIMBOA (MNXM1108154; metacycM:CPD-6366), C9H8NO5, charge -1, SMILES COC1=CC2=C(C=C1)N([O-])C(=O)C(O)O2
- D-glucose (MNXM1364061; chebi:4167), C6H12O6, charge 0, SMILES OC[C@H]1OC(O)[C@H](O)[C@@H](O)[C@@H]1O
- H(+) (MNXM1; mnx:PROTON), H, charge 1, SMILES [H+]
- DIMBOA beta-D-glucoside (MNXM7309; chebi:37573), C15H19NO10, charge 0, SMILES COC1=CC2=C(C=C1)N(O)C(=O)[C@@H](O[C@@H]1O[C@H](CO)[C@@H](O)[C@H](O)[C@H]1O)O2
- H2O (WATER; mnx:WATER), H2O, charge 0, SMILES [H]O[H]
EC numbers: 3.2.1.182 (4-hydroxy-7-methoxy-3-oxo-3,4-dihydro-2H-1,4-benzoxazin-2-yl glucoside beta-D-glucosidase)

The same reaction in each source database:
- MetaCyc RXN-7082: DIMBOA-beta-D-glucoside + H2O => DIMBOA + D-glucopyranose + H+
